GDP-mannose biosynthetic process from glucose (Dmel)
GO-CAM causal activity model. Organism: Drosophila melanogaster.
Replaced enzyme inhibitor activity with small molecule sensor activity
Gene products: Gmppa, Gmppb, Hex-A, Mpi, Pgi, Pmm2

Activities:
1. glucokinase activity, enabled by Hex-A [PMID 6768723]
   D-glucopyranose => D-glucopyranose 6-phosphate(2-) [FB:FBrf0035134, PMID 6768723]
   occurs in: cytosol [GO_REF:0000024]
   part of: glycolytic process [PMID 17159148]
2. glucose-6-phosphate isomerase activity, enabled by Pgi [PMID 109448]
   D-glucopyranose 6-phosphate(2-) => beta-D-fructofuranose 6-phosphate(2-) [FB:FBrf0033426, PMID 109448]
   occurs in: cytosol [FB:FBrf0033426, PMID 109448]
   part of: glycolytic process [PMID 17159148]
3. mannose-6-phosphate isomerase activity, enabled by Mpi [GO_REF:0000024]
   beta-D-fructofuranose 6-phosphate(2-) => D-mannopyranose 6-phosphate(2-)
   occurs in: cytosol [GO_REF:0000024]
   part of: GDP-mannose biosynthetic process [GO_REF:0000024]
4. phosphomannomutase activity, enabled by Pmm2 [GO_REF:0000024]
   D-mannopyranose 6-phosphate(2-) => alpha-D-mannose 1-phosphate(2-)
   occurs in: cytosol [GO_REF:0000024]
   part of: GDP-mannose biosynthetic process [GO_REF:0000024]
5. molecular sensor activity, enabled by Gmppa [GO_REF:0000024]
   occurs in: cytosol [GO_REF:0000111]
   part of: GDP-mannose biosynthetic process [GO_REF:0000024]
   small-molecule activator (+): GDP-alpha-D-mannose(2-)
   small-molecule inhibitor (-): GTP(4-)
   directly negatively regulates (-) step 6 (Gmppb mannose-1-phosphate guanylyltransferase (GTP) activity)
6. mannose-1-phosphate guanylyltransferase (GTP) activity, enabled by Gmppb [GO_REF:0000024]
   alpha-D-mannose 1-phosphate(2-) => GDP-alpha-D-mannose(2-) [GO_REF:0000024]
   occurs in: cytosol [GO_REF:0000024]
   part of: GDP-mannose biosynthetic process [GO_REF:0000024]